Reaction: Tryptophanyl-Glutamyl-Tyrosine [side 1] = Tryptophanyl-Glutamyl-Tyrosine [side 2]
Mass and charge balanced. Transport between compartments.
Compounds:
- Tryptophanyl-Glutamyl-Tyrosine (MNXM744932; biggM:trpglutyr), C25H27N4O7, charge -1, SMILES N[C@H](CC1=CNC2=C1C=CC=C2)C(=O)N[C@@H](CCC(=O)[O-])C(=O)N[C@H](CC1=CC=C(O)C=C1)C(=O)O

The same reaction in each source database:
- BiGG: Tryptophanyl-Glutamyl-Tyrosine [model boundary] = Tryptophanyl-Glutamyl-Tyrosine [extracellular]

Names: Exchange of TrpGlutyr

Source identifiers: BiGG EX_trpglutyr_e
MetaNetX MNXR157171
